Reaction: NAD+ + cis-4-Methylcyclohexanol <-> NADH + H+ + 4-Methylcyclohexanone (SABIO-RK)

Drosophila lebanonensis: alcohol dehydrogenase (EC 1.1.1.1).
  cis-4-Methylcyclohexanol + NAD+ => 4-Methylcyclohexanone + NADH + H+; recombinant; pH 9.5, 23.5 °C; Km(cis-4-Methylcyclohexanol) 0.001 M, concentration(cis-4-Methylcyclohexanol) 5e-05 to 0.1 M, kcat 7.1 s^-1, kcat/Km(cis-4-Methylcyclohexanol) 7100 M^-1 s^-1, concentration(NAD+) 0.0005 M